Organism: Yersinia pseudotuberculosis serotype I (strain IP32953)

Member: Glycerol-3-phosphate dehydrogenase [NAD(P)+], gene gpsA (YPTB0064), UniProt Q66GB8, EC 1.1.1.94
  dihydroxyacetone phosphate + NADH + H(+) => sn-glycerol 3-phosphate + NAD(+) [RHEA:11092]
  dihydroxyacetone phosphate + NADPH + H(+) => sn-glycerol 3-phosphate + NADP(+) [RHEA:11096]
  Location: Cytoplasm
  Function: Catalyzes the reduction of the glycolytic intermediate dihydroxyacetone phosphate (DHAP) to sn-glycerol 3-phosphate (G3P), the key precursor for phospholipid synthesis.
  Evidence for the pathway: by sequence model

Pathway: glycerophospholipid metabolism (membrane lipid metabolism) in Yersinia pseudotuberculosis serotype I (strain IP32953).
